OptFlux repository model iAbaylyiV4: gluconeogenesis I
Organism: Acinetobacter baylyi ADP1
2 reactions and 2 genes.
The model file names no subsystems; reactions are grouped by the subsystem or pathway that their identifiers have in BiGG, VMH, KEGG or MetaCyc, so a group may be only a fragment of its pathway.

1. malate dehydrogenase (oxaloacetate decarboxylating) (nadp+) (MALIC-NADP-RXN)
   malate + nadp → pyruvate + co2 + nadph  (cytosol)
   Genes: ACIAD_RS10460

2. pyruvate,water dikinase (PEPSYNTH-RXN)
   pyruvate + h2o + atp → phosphate + amp + phosphoenolpyruvate  (cytosol)
   Genes: ppsA

Genes: ppsA, ACIAD_RS10460